MNXR118337: reaction in the MetaNetX namespace

Reaction: an active [FeFe] hydrogenase subunit (MNXM114638) = an apo-[FeFe] hydrogenase subunit (MNXM114643)
Not balanced or not checked.
Compounds:
- an active [FeFe] hydrogenase subunit (MNXM114638; metacycM:Active-FeFe-hydrogenase-Subunits)
- an apo-[FeFe] hydrogenase subunit (MNXM114643; metacycM:Apo-FeFe-hydrogenase-Subunits)

The same reaction in each source database:
- MetaCyc RXN-13833: an apo-[FeFe] hydrogenase subunit => an active [FeFe] hydrogenase subunit
